Teicoplanin (cpd14556) in ModelSEED biochemistry

formula C88H97Cl2N9O35, charge -2, mass 1197.0; SMILES CC(=O)N[C@H]1[C@H](O[C@@H]2c3ccc(c(Cl)c3)Oc3cccc(c3O[C@@H]3O[C@H](CO)[C@@H](O)[C@H](O)[C@H]3NC(=O)CCCCCCC(C)C)Oc3ccc(c(Cl)c3)[C@H](O)[C@H]3NC(=O)[C@H](N)c4ccc(O)c(c4)Oc4cc(O)cc(c4)[C@H](NC3=O)C(=O)NCC(=O)N[C@H]3C(=O)N[C@@H]2C(=O)[N-]C(C(=O)[O-])c2cc(O)cc(O[C@H]4O[C@H](CO)[C@@H](O)[C@H](O)[C@@H]4O)c2-c2cc3cc(O)c2O)O[C@H](CO)[C@@H](O)[C@@H]1O; InChIKey VETDNHDEPFKKPV-LYYLGOBCSA-L

KEGG C15820; MetaCyc CPD-12251

Formed in:
- H2O [inside] + ATP [inside] + Teicoplanin [inside] => ADP [inside] + Phosphate [inside] + H+ [inside] + Teicoplanin [outside] (rxn18707, EC 3.6.3.44)